SUPT6H: pathway-derived functional interactions
Reactome functional interaction network. Organism: Homo sapiens.

SUPT6H is functionally linked, without direction, to [same complex, shared input] AFF4, CCNH, CCNK, CCNT1, CCNT2, CDC73, CDK7, CDK9, CTDP1, CTR9, EAF1, EAF2, ELL, ELOA, ELOA2, ELOB, ELOC, ERCC2, ERCC3, GTF2F1, GTF2F2, GTF2H1, GTF2H2, GTF2H3, GTF2H4, GTF2H5, IWS1, LEO1, MLLT1, MLLT3, MNAT1, NELFA, NELFB, NELFCD, NELFE, PAF1, POLR2A, POLR2B, POLR2C, POLR2D, POLR2E, POLR2F, POLR2G, POLR2H, POLR2I, POLR2J, POLR2K, POLR2L, RTF1, SKIC8, SSRP1, SUPT16H, SUPT4H1, SUPT5H, TCEA1.